Reaction: H(+) + glutathione + Glutathionylaminopropylcadaverine = Homotrypanothione + H2O
Mass and charge balanced.
Compounds:
- H(+) (MNXM1; mnx:PROTON), H, charge 1, SMILES [H+]
- glutathione (MNXM490899; chebi:57925), C10H16N3O6S, charge -1, SMILES [NH3+][C@@H](CCC(=O)N[C@@H](CS)C(=O)NCC(=O)[O-])C(=O)[O-]
- Glutathionylaminopropylcadaverine (MNXM5772; chebi:80571), C18H36N6O5S, charge 0, SMILES NCCCCCNCCCNC(=O)CNC(=O)[C@H](CS)NC(=O)CC[C@H](N)C(=O)O
- Homotrypanothione (MNXM5786; chebi:80572), C28H51N9O10S2, charge 0, SMILES N[C@@H](CCC(=O)N[C@@H](CS)C(=O)NCC(=O)NCCCCCNCCCNC(=O)CNC(=O)[C@H](CS)NC(=O)CC[C@H](N)C(=O)O)C(=O)O
- H2O (WATER; mnx:WATER), H2O, charge 0, SMILES [H]O[H]

The same reaction in each source database:
- KEGG: Homotrypanothione + H2O <=> Glutathione + Glutathionylaminopropylcadaverine
- ModelSEED: H2O + Homotrypanothione = GSH + Glutathionylaminopropylcadaverine

Names: glutathione:glutathionylaminopropylcadaverine amidase; R08351
EC numbers: 3.5.1.-
Source identifiers: KEGG R08351, ModelSEED rxn12041
MetaNetX MNXR111900
